Organism: Homo sapiens

Subunits:
NADH-ubiquinone oxidoreductase chain 1 (MT-ND1, UniProt P03886), EC 1.6.5.3. Core subunit of the mitochondrial membrane respiratory chain NADH dehydrogenase (Complex I) that is believed to belong to the minimal assembly required for catalysis. Complex I functions in the transfer of electrons from NADH to the respiratory chain. The immediate electron acceptor for the enzyme is believed to be ubiquinone (By similarity).
Complex I intermediate-associated protein 30, mitochondrial (NDUFAF1, UniProt Q9Y375). Chaperone protein involved in the assembly of the mitochondrial NADH:ubiquinone oxidoreductase complex (complex I)

Enzyme or complex: Respiratory chain complex I (incomplete NDUFAF1 assembly), mitochondrial